OR52E4
Organism: Homo sapiens
Identifier: Q8NGH9
Protein name: Olfactory receptor 52E4

Regulation collected from pathway and interaction resources:
- E2F4 (Transcription factor E2F4) regulates transcription of OR52E4 [HTRIdb; PMID 17531812]

Intercellular roles and location: cell surface, plasma membrane, receptor, transmembrane